L-serine biosynthesis in Coxiella burnetii (strain RSA 493 / Nine Mile phase I)

Class: Amino-acid biosynthesis

Sub-pathway: L-serine from 3-phospho-D-glycerate
Step 2 of 3: Phosphoserine aminotransferase, gene serC (CBU_0525), UniProt Q83E12, EC 2.6.1.52
  O-phospho-L-serine + 2-oxoglutarate = 3-phosphooxypyruvate + L-glutamate [RHEA:14329]
  4-(phosphooxy)-L-threonine + 2-oxoglutarate = (R)-3-hydroxy-2-oxo-4-phosphooxybutanoate + L-glutamate [RHEA:16573]
  Cofactors: pyridoxal 5'-phosphate
  Location: Cytoplasm
  Evidence for the pathway: by sequence model
